CBFB: pathway-derived functional interactions
Reactome functional interaction network. Organism: Homo sapiens.

- CBFB acts on [activation, same complex, shared input] HDAC1, PRMT6, SIN3A, YAP1.
- CBFB acts on [activation] HDAC3, ZNF521.
- CBFB acts on and is inhibited (-) by [activation, inhibition] NR3C1, PPARGC1B.
- CBFB inhibits (-) [inhibition, same complex, shared input] ASH2L, DPY30, EP300, GATA1, KAT2B, KMT2A, KMT2B, KMT2C, KMT2D, RBBP5, SETD1A, WDR5, ZFPM1.
- CBFB inhibits (-) [inhibition] MAF, RB1, WWTR1.
- CBFB inhibits (-) and is acted on by [activation, inhibition] DLX5.
- CBFB inhibits and is inhibited by (-) [inhibition, same complex, shared input] PRMT1.
- CBFB is acted on by [activation] BMP2, CCNH, CDK7, KRAS, MNAT1, TGFB1.
- CBFB is acted on by [catalysis, same complex, shared input] CCND1.
- CBFB is acted on by [catalysis] AKT1, CCNB1, CDK1, CDK4, HIPK2, MAPK1, MAPK3, PPM1D.
- CBFB is functionally linked, without direction, to [activation, inhibition, same complex, shared input] FOXP3.
- CBFB is functionally linked, without direction, to [same complex, same reaction, shared input] H3-3A, H3C1, H3C15, H4C1, NFATC2, RUNX2.
- CBFB is functionally linked, without direction, to [same complex, shared input] BRD2, CDK6, CREBBP, ELF1, ELF2, GATA2, GATA3, HDAC4, LDB1, LMO1, LMO2, PAX5, RUNX3, SMAD1, SMAD3, SMAD4, SMARCA2, SMARCA4, SMARCB1, SMARCC1, SMARCC2, SP7, TAL1, TCF12, TCF3.
- CBFB is functionally linked, without direction, to [same complex] MYB.
- CBFB is functionally linked, without direction, to [same reaction] CREB1, MSX2, NKX3-2, PPARGC1A, TWIST1.
- CBFB is inhibited by (-) [inhibition, same complex, same reaction, shared input] ESR1, RUNX1.
- CBFB is inhibited by (-) [inhibition] ABL1, CCND3, ESRRA.